Pecam1: innate immunity interactions
Curated in InnateDB. Organism: Mus musculus.

Ctnnb1 interacts with Pecam1 (physical association). anti bait coimmunoprecipitation, hemangioendothelioma cell, PMID 10801826
Ctnnb1 physically interacts with Pecam1 (physical interaction). gst pull down, epithelial cell, hemangioendothelioma cell, PMID 15766557
JUP interacts with Pecam1 (physical association). affinity chromatography technology, epithelial cell, umbilical vein endothelial cell line, PMID 15766557
Jup interacts with Pecam1 (physical association). anti bait coimmunoprecipitation, hemangioendothelioma cell, PMID 10801826
Mapk1 interacts with Pecam1 (physical association). anti bait coimmunoprecipitation, yolk sac, PMID 10801826
Ptpn11 interacts with Pecam1 (physical association). anti bait coimmunoprecipitation, hemangioendothelioma cell, PMID 10801826